Galactinol (cpd00910) in ModelSEED biochemistry

formula C12H22O11, charge 0, mass 342.0; SMILES OC[C@H]1O[C@H](O[C@@H]2[C@@H](O)[C@H](O)[C@@H](O)[C@H](O)[C@@H]2O)[C@H](O)[C@@H](O)[C@H]1O; InChIKey VCWMRQDBPZKXKG-DXNLKLAMSA-N

Synonyms: 1-O-alpha-D-Galactosyl-D-myo-inositol; 1-O-alpha-D-galactosyl-D-myo-inositol; 1-alpha-D-Galactosyl-D-myo-inositol; 1-alpha-D-Galactosyl-myo-inositol; 1-alpha-D-galactosyl-myo-inositol; 3-O-alpha-D-Galactosyl-1D-myo-inositol; O-alpha-D-Galactosyl-(1->3)-1D-myo-inositol; alpha-D-Galactosyl-(1->3)-1D-myo-inositol

KEGG C01235, G10488; MetaCyc CPD-458; ChEBI 17505; BiGG 1Dgali

Formed in:
- UDP-galactose + L-Inositol <=> UDP + H+ + Galactinol (rxn00888, EC 2.4.1.123)
- L-Inositol + UDP-D-galactopyranose <=> UDP + H+ + Galactinol (rxn46403, EC 2.4.1.123)
Consumed in:
- H2O + Galactinol <=> Galactose + L-Inositol (rxn00890, EC 3.2.1.22)
- Sucrose + Galactinol <=> L-Inositol + Melitose (rxn01738, EC 2.4.1.82)
- Melitose + Galactinol <=> L-Inositol + Stachyose (rxn02451, EC 2.4.1.67)
- H2O + Galactinol <=> L-Inositol + beta D-Galactose (rxn15152, EC 3.2.1.22)
- H2O + Galactinol <=> L-Inositol + alpha-D-Galactose (rxn15153, EC 3.2.1.22)
- Galactinol + D-Pinitol <=> L-Inositol + O-alpha-D-galactopyranosyl-(1->2)-4-O-methyl-chiro-inositol (rxn24744, EC 2.4.1.-)
- Galactinol + D-Pinitol <=> L-Inositol + O-alpha-D-galactopyranosyl-(1->2)-3-O-methyl-chiro-inositol (rxn24745, EC 2.4.1.-)
- Galactinol + O-alpha-D-galactopyranosyl-(1->2)-4-O-methyl-chiro-inositol <=> L-Inositol + O-alpha-D-galactopyranosyl-(1->6)-O-alpha-D-galactopyranosyl-(1->2)-4-O-methyl-chiro-inositol (rxn24746, EC 2.4.1.-)
- Galactinol + 4-O-Methyl-myo-inositol <=> L-Inositol + D-galactosylononitol (rxn24747, EC 2.4.1.-)
- Galactinol + Stachyose <=> L-Inositol + Verbascose (rxn24750, EC 2.4.1.-)
- Galactinol + Verbascose <=> L-Inositol + Ajugose (rxn24754, EC 2.4.1.-)
- Galactinol + Sequoyitol <=> L-Inositol + D-galactosylononitol (rxn24760, EC 2.4.1.-)
- Galactinol + Melibiose <=> L-Inositol + Manninotriose (rxn24920, EC 2.4.2.-)